References for The Viral Small Hydrophobic Viroporin (V-SH) Family (TC 1.A.68)

Araujo, G.C., R.H. Silva, L.P. Scott, A.S. Araujo, F.P. Souza, and R.J. de Oliveira. (2016). Structure and functional dynamics characterization of the ion channel of the human respiratory syncytial virus (hRSV) small hydrophobic protein (SH) transmembrane domain by combining molecular dynamics with excited normal modes. J Mol Model 22: 286.
Gan SW., Tan E., Lin X., Yu D., Wang J., Tan GM., Vararattanavech A., Yeo CY., Soon CH., Soong TW., Pervushin K. and Torres J. (2012). The small hydrophobic protein of the human respiratory syncytial virus forms pentameric ion channels. J Biol Chem. 287(29):24671-89.
Gan, S.W., L. Ng, X. Lin, X. Gong, and J. Torres. (2008). Structure and ion channel activity of the human respiratory syncytial virus (hRSV) small hydrophobic protein transmembrane domain. Protein. Sci. 17: 813-820.
Huang, T.C. and W.B. Fischer. (2022). Predicting the Assembly of the Transmembrane Domains of Viral Channel Forming Proteins and Peptide Drug Screening Using a Docking Approach. Biomolecules 12:.
Hyser, J.M. and M.K. Estes. (2015). Pathophysiological Consequences of Calcium-Conducting Viroporins. Annu Rev Virol 2: 473-496.
Karger, A., U. Schmidt, and U.J. Buchholz. (2001). Recombinant bovine respiratory syncytial virus with deletions of the G or SH genes: G and F proteins bind heparin. J Gen Virol 82: 631-640.
Li, Y., J. To, C. Verdià-Baguena, S. Dossena, W. Surya, M. Huang, M. Paulmichl, D.X. Liu, V.M. Aguilella, and J. Torres. (2014). Inhibition of the human respiratory syncytial virus small hydrophobic protein and structural variations in a bicelle environment. J. Virol. 88: 11899-11914.
Russell, R.F., J.U. McDonald, M. Ivanova, Z. Zhong, A. Bukreyev, and J.S. Tregoning. (2015). Partial Attenuation of Respiratory Syncytial Virus with a Deletion of a Small Hydrophobic Gene Is Associated with Elevated Interleukin-1β Responses. J. Virol. 89: 8974-8981.
Sancho, D., O.P. Joffre, A.M. Keller, N.C. Rogers, D. Martínez, P. Hernanz-Falcón, I. Rosewell, and C. Reis e Sousa. (2009). Identification of a dendritic cell receptor that couples sensing of necrosis to immunity. Nature 458: 899-903.
Scott, C. and S. Griffin. (2015). Viroporins: structure, function and potential as antiviral targets. J Gen Virol 96: 2000-2027.
Surya, W. and J. Torres. (2015). Sedimentation Equilibrium of a Small Oligomer-forming Membrane Protein: Effect of Histidine Protonation on Pentameric Stability. J Vis Exp.